RHEA:22812: methylenetetrahydrofolate dehydrogenase (NADP(+)) (part 2 of 3)

- Ehrlichia ruminantium (strain Welgevonden): folD, Bifunctional protein FolD (Q5HAK8; by sequence model)
- Ehrlichia sennetsu (strain ATCC VR-367 / Miyayama) (Neorickettsia sennetsu): folD, Bifunctional protein FolD (Q2GCV3; by sequence model)
- Elusimicrobium minutum (strain Pei191): folD, Bifunctional protein FolD (B2KB67; by sequence model)
- Enterobacter sp. (strain 638): folD, Bifunctional protein FolD (A4W7J0; by sequence model)
- Enterococcus faecalis (strain ATCC 700802 / V583): folD, Bifunctional protein FolD (Q836W7; by sequence model)
- Erwinia tasmaniensis (strain DSM 17950 / CFBP 7177 / CIP 109463 / NCPPB 4357 / Et1/99): folD, Bifunctional protein FolD (B2VBD1; by sequence model)
- Erythrobacter litoralis (strain HTCC2594): folD, Bifunctional protein FolD (Q2N7E3; by sequence model)
- Escherichia coli (strain 55989 / EAEC): folD, Bifunctional protein FolD (B7L7F6; by sequence model)
- Escherichia coli (strain ATCC 8739 / DSM 1576 / NBRC 3972 / NCIMB 8545 / WDCM 00012 / Crooks): folD, Bifunctional protein FolD (B1IZ72; by sequence model)
- Escherichia coli (strain K12 / DH10B): folD, Bifunctional protein FolD (B1XGC7; by sequence model)
- Escherichia coli (strain K12 / MC4100 / BW2952): folD, Bifunctional protein FolD (C4ZUX7; by sequence model)
- Escherichia coli (strain K12): folD, Bifunctional protein FolD (P24186; by sequence model)
- Escherichia coli (strain SE11): folD, Bifunctional protein FolD (B6I0H4; by sequence model)
- Escherichia coli (strain SMS-3-5 / SECEC): folD, Bifunctional protein FolD (B1LKE8; by sequence model)
- Escherichia coli (strain UTI89 / UPEC): folD, Bifunctional protein FolD (Q1RF04; by sequence model)
- Escherichia coli O127:H6 (strain E2348/69 / EPEC): folD, Bifunctional protein FolD (B7UKK6; by sequence model)
- Escherichia coli O139:H28 (strain E24377A / ETEC): folD, Bifunctional protein FolD (A7ZIT8; by sequence model)
- Escherichia coli O157:H7: folD, Bifunctional protein FolD (Q8XCT6; by sequence model)
- Escherichia coli O157:H7 (strain EC4115 / EHEC): folD, Bifunctional protein FolD (B5YPP4; by sequence model)
- Escherichia coli O17:K52:H18 (strain UMN026 / ExPEC): folD, Bifunctional protein FolD (B7N983; by sequence model)
- Escherichia coli O1:K1 / APEC: folD, Bifunctional protein FolD (A1A8J4; by sequence model)
- Escherichia coli O45:K1 (strain S88 / ExPEC): folD, Bifunctional protein FolD (B7ME52; by sequence model)
- Escherichia coli O6:H1 (strain CFT073 / ATCC 700928 / UPEC): folD, Bifunctional protein FolD (Q8FK41; by sequence model)
- Escherichia coli O6:K15:H31 (strain 536 / UPEC): folD, Bifunctional protein FolD (Q0TKB2; by sequence model)
- Escherichia coli O7:K1 (strain IAI39 / ExPEC): folD, Bifunctional protein FolD (B7NL23; by sequence model)
- Escherichia coli O8 (strain IAI1): folD, Bifunctional protein FolD (B7M4N2; by sequence model)
- Escherichia coli O81 (strain ED1a): folD, Bifunctional protein FolD (B7MRJ2; by sequence model)
- Escherichia coli O9:H4 (strain HS): folD, Bifunctional protein FolD (A7ZXI3; by sequence model)
- Escherichia fergusonii (strain ATCC 35469 / DSM 13698 / CCUG 18766 / IAM 14443 / JCM 21226 / LMG 7866 / NBRC 102419 / NCTC 12128 / CDC 0568-73): folD, Bifunctional protein FolD (B7LJI7; by sequence model)
- Exiguobacterium artemiae (strain DSM 17290 / CCUG 55495 / CIP 109462 / JCM 13490 / 255-15) (Exiguobacterium sibiricum): folD, Bifunctional protein FolD (B1YLQ1; by sequence model)
- Exiguobacterium sp. (strain ATCC BAA-1283 / AT1b): folD, Bifunctional protein FolD (C4L3F6; by sequence model)
- Fervidobacterium nodosum (strain ATCC 35602 / DSM 5306 / Rt17-B1): folD, Bifunctional protein FolD (A7HMQ2; by sequence model)
- Flavobacterium johnsoniae (strain ATCC 17061 / DSM 2064 / JCM 8514 / BCRC 14874 / CCUG 350202 / NBRC 14942 / NCIMB 11054 / UW101) (Cytophaga johnsonae): folD, Bifunctional protein FolD (A5FNE3; by sequence model)
- Flavobacterium psychrophilum (strain ATCC 49511 / DSM 21280 / CIP 103535 / JIP02/86): folD, Bifunctional protein FolD (A6GZM5; by sequence model)
- Francisella philomiragia subsp. philomiragia (strain ATCC 25017 / CCUG 19701 / FSC 153 / O#319-036): folD, Bifunctional protein FolD (B0U009; by sequence model)
- Francisella tularensis subsp. holarctica (strain FTNF002-00 / FTA): folD, Bifunctional protein FolD (A7NA91; by sequence model)
- Francisella tularensis subsp. holarctica (strain LVS): folD, Bifunctional protein FolD (Q2A535; by sequence model)
- Francisella tularensis subsp. holarctica (strain OSU18): folD, Bifunctional protein FolD (Q0BNF1; by sequence model)
- Francisella tularensis subsp. mediasiatica (strain FSC147): folD, Bifunctional protein FolD (B2SF67; by sequence model)
- Francisella tularensis subsp. novicida (strain ATCC 15482 / CCUG 33449 / U112): folD, Bifunctional protein FolD (A0Q505; by sequence model)
- Francisella tularensis subsp. tularensis (strain FSC 198): folD, Bifunctional protein FolD (Q14HV5; by sequence model)
- Francisella tularensis subsp. tularensis (strain SCHU S4 / Schu 4): folD, Bifunctional protein FolD (Q5NGF3; by sequence model)
- Francisella tularensis subsp. tularensis (strain WY96-3418): folD, Bifunctional protein FolD (A4IYR4; by sequence model)
- Frankia alni (strain DSM 45986 / CECT 9034 / ACN14a): folD2, Bifunctional protein FolD 2 (Q0RI14; by sequence model); folD1, Bifunctional protein FolD 1 (Q0RNE2; by sequence model)
- Frankia casuarinae (strain DSM 45818 / CECT 9043 / HFP020203 / CcI3): folD2, Bifunctional protein FolD 2 (Q2J9L3; by sequence model); folD1, Bifunctional protein FolD 1 (Q2JCX4; by sequence model)
- Fusobacterium nucleatum subsp. nucleatum (strain ATCC 25586 / DSM 15643 / BCRC 10681 / CIP 101130 / JCM 8532 / KCTC 2640 / LMG 13131 / VPI 4355): folD, Bifunctional protein FolD (Q8RDM4; by sequence model)
- Geobacillus kaustophilus (strain HTA426): folD, Bifunctional protein FolD (Q75TC1; by sequence model)
- Geobacillus thermodenitrificans (strain NG80-2): folD, Bifunctional protein FolD (A4IQS0; by sequence model)
- Geobacter metallireducens (strain ATCC 53774 / DSM 7210 / GS-15): folD2, Bifunctional protein FolD 2 (Q39WH4; by sequence model); folD1, Bifunctional protein FolD 1 (Q39Z32; by sequence model)
- Geobacter sulfurreducens (strain ATCC 51573 / DSM 12127 / PCA): folD2, Bifunctional protein FolD 2 (Q74EU7; by sequence model); folD1, Bifunctional protein FolD 1 (Q74GN1; by sequence model)
- Geotalea daltonii (strain DSM 22248 / JCM 15807 / FRC-32) (Geobacter daltonii): folD, Bifunctional protein FolD (B9M769; by sequence model)
- Geotalea uraniireducens (strain Rf4) (Geobacter uraniireducens): folD, Bifunctional protein FolD (A5GAM5; by sequence model)
- Glaesserella parasuis serovar 5 (strain SH0165) (Haemophilus parasuis): folD, Bifunctional protein FolD (B8F605; by sequence model)
- Gloeobacter violaceus (strain ATCC 29082 / PCC 7421): folD, Bifunctional protein FolD (Q7NJE8; by sequence model)
- Gloeothece citriformis (strain PCC 7424) (Cyanothece sp. (strain PCC 7424)): folD, Bifunctional protein FolD (B7KEP3; by sequence model)
- Gluconacetobacter diazotrophicus (strain ATCC 49037 / DSM 5601 / CCUG 37298 / CIP 103539 / LMG 7603 / PAl5): folD, Bifunctional protein FolD (A9HEL1; by sequence model)
- Gluconobacter oxydans (strain 621H) (Gluconobacter suboxydans): folD, Bifunctional protein FolD (Q5FST0; by sequence model)
- Haemophilus ducreyi (strain 35000HP / ATCC 700724): folD, Bifunctional protein FolD (Q7VM86; by sequence model)
- Haemophilus influenzae (strain 86-028NP): folD, Bifunctional protein FolD (Q4QMI7; by sequence model)
- Haemophilus influenzae (strain ATCC 51907 / DSM 11121 / KW20 / Rd): folD, Bifunctional protein FolD (P44313; by sequence model)
- Haemophilus influenzae (strain PittEE): folD, Bifunctional protein FolD (A5UAS4; by sequence model)
- Haemophilus influenzae (strain PittGG): folD, Bifunctional protein FolD (A5UHL4; by sequence model)
- Hahella chejuensis (strain KCTC 2396): folD, Bifunctional protein FolD (Q2SK39; by sequence model)
- Halalkalibacterium halodurans (strain ATCC BAA-125 / DSM 18197 / FERM 7344 / JCM 9153 / C-125) (Bacillus halodurans): folD, Bifunctional protein FolD (Q9K966; by sequence model)
- Haloarcula marismortui (strain ATCC 43049 / DSM 3752 / JCM 8966 / VKM B-1809) (Halobacterium marismortui): folD1, Bifunctional protein FolD 1 (Q5V3D9; by sequence model); folD2, Bifunctional protein FolD 2 (Q5V630; by sequence model)
- Halobacterium salinarum (strain ATCC 700922 / JCM 11081 / NRC-1) (Halobacterium halobium): folD, Bifunctional protein FolD (Q9HPY4; by sequence model)
- Haloquadratum walsbyi (strain DSM 16790 / HBSQ001): folD, Bifunctional protein FolD (Q18GK1; by sequence model)
- Halorhodospira halophila (strain DSM 244 / SL1) (Ectothiorhodospira halophila (strain DSM 244 / SL1)): folD, Bifunctional protein FolD (A1WUN4; by sequence model)
- Halothermothrix orenii (strain H 168 / OCM 544 / DSM 9562): folD, Bifunctional protein FolD (B8D2H8; by sequence model)
- Hamiltonella defensa subsp. Acyrthosiphon pisum (strain 5AT): folD, Bifunctional protein FolD (C4K7E4; by sequence model)
- Helicobacter acinonychis (strain Sheeba): folD, Bifunctional protein FolD (Q17W13; by sequence model)
- Helicobacter hepaticus (strain ATCC 51449 / 3B1): folD, Bifunctional protein FolD (Q7VGF6; by sequence model)
- Helicobacter pylori (strain ATCC 700392 / 26695) (Campylobacter pylori): folD, Bifunctional protein FolD (P56467; by sequence model)
- Helicobacter pylori (strain HPAG1): folD, Bifunctional protein FolD (Q1CTU9; by sequence model)
- Helicobacter pylori (strain J99 / ATCC 700824) (Campylobacter pylori J99): folD, Bifunctional protein FolD (Q9ZLQ4; by sequence model)
- Heliobacterium modesticaldum (strain ATCC 51547 / Ice1): folD, Bifunctional protein FolD (B0TFC9; by sequence model)
- Herminiimonas arsenicoxydans: folD, Bifunctional protein FolD (A4G352; by sequence model)
- Herpetosiphon aurantiacus (strain ATCC 23779 / DSM 785 / 114-95): folD, Bifunctional protein FolD (A9AZP9; by sequence model)
- Histophilus somni (strain 129Pt) (Haemophilus somnus): folD, Bifunctional protein FolD (Q0I3S5; by sequence model)
- Histophilus somni (strain 2336) (Haemophilus somnus): folD, Bifunctional protein FolD (B0USU2; by sequence model)
- Hydrogenobaculum sp. (strain Y04AAS1): folD, Bifunctional protein FolD (B4U8W9; by sequence model)
- Hydrogenovibrio crunogenus (strain DSM 25203 / XCL-2) (Thiomicrospira crunogena): folD2, Bifunctional protein FolD 2 (Q31FY5; by sequence model); folD1, Bifunctional protein FolD 1 (Q31HQ4; by sequence model)
- Hyphomonas neptunium (strain ATCC 15444): folD, Bifunctional protein FolD (Q0BX67; by sequence model)
- Idiomarina loihiensis (strain ATCC BAA-735 / DSM 15497 / L2-TR): folD, Bifunctional protein FolD (Q5QWH6; by sequence model)
- Jannaschia sp. (strain CCS1): folD, Bifunctional protein FolD (Q28TR2; by sequence model)
- Janthinobacterium sp. (strain Marseille) (Minibacterium massiliensis): folD, Bifunctional protein FolD (A6SVR5; by sequence model)
- Kineococcus radiotolerans (strain ATCC BAA-149 / DSM 14245 / SRS30216): folD, Bifunctional protein FolD (A6WF54; by sequence model)
- Klebsiella pneumoniae subsp. pneumoniae (strain ATCC 700721 / MGH 78578): folD, Bifunctional protein FolD (A6T5R4; by sequence model)
- Klebsiella variicola (strain 342) (Klebsiella pneumoniae): folD, Bifunctional protein FolD (B5Y0K4; by sequence model)
- Kocuria rhizophila (strain ATCC 9341 / DSM 348 / NBRC 103217 / DC2201): folD, Bifunctional protein FolD (B2GM30; by sequence model)
- Koribacter versatilis (strain Ellin345): folD, Bifunctional protein FolD (Q1II76; by sequence model)
- Kosmotoga olearia (strain ATCC BAA-1733 / DSM 21960 / TBF 19.5.1): folD, Bifunctional protein FolD (C5CI88; by sequence model)
- Lachnoclostridium phytofermentans (strain ATCC 700394 / DSM 18823 / ISDg) (Clostridium phytofermentans): folD, Bifunctional protein FolD (A9KLS3; by sequence model)
- Lacticaseibacillus casei (strain BL23) (Lactobacillus casei): folD, Bifunctional protein FolD (B3WEY4; by sequence model)
- Lacticaseibacillus paracasei (strain ATCC 334 / BCRC 17002 / CCUG 31169 / CIP 107868 / KCTC 3260 / NRRL B-441) (Lactobacillus paracasei): folD, Bifunctional protein FolD (Q038F9; by sequence model)
- Lactiplantibacillus plantarum (strain ATCC BAA-793 / NCIMB 8826 / WCFS1) (Lactobacillus plantarum): folD, Bifunctional protein FolD (Q88WM8; by sequence model)
- Lactobacillus acidophilus (strain ATCC 700396 / NCK56 / N2 / NCFM): folD, Bifunctional protein FolD (Q5FJG5; by sequence model)
- Lactobacillus delbrueckii subsp. bulgaricus (strain ATCC 11842 / DSM 20081 / BCRC 10696 / JCM 1002 / NBRC 13953 / NCIMB 11778 / NCTC 12712 / WDCM 00102 / Lb 14): folD, Bifunctional protein FolD (Q1G9H1; by sequence model)
- Lactobacillus delbrueckii subsp. bulgaricus (strain ATCC BAA-365 / Lb-18): folD, Bifunctional protein FolD (Q049N0; by sequence model)
- Lactobacillus gasseri (strain ATCC 33323 / DSM 20243 / BCRC 14619 / CIP 102991 / JCM 1131 / KCTC 3163 / NCIMB 11718 / NCTC 13722 / AM63): folD, Bifunctional protein FolD (Q044I0; by sequence model)
- Lactobacillus helveticus (strain DPC 4571): folD1, Bifunctional protein FolD (A8YVX0; by sequence model)
- Lactobacillus johnsonii (strain CNCM I-12250 / La1 / NCC 533): folD2, Bifunctional protein FolD 2 (Q74IM0; by sequence model); folD1, Bifunctional protein FolD 1 (Q74J95; by sequence model)
- Lactococcus lactis subsp. cremoris (strain MG1363): folD, Bifunctional protein FolD (A2RLU5; by sequence model)
- Lactococcus lactis subsp. cremoris (strain SK11): folD, Bifunctional protein FolD (Q030A3; by sequence model)
- Lactococcus lactis subsp. lactis (strain IL1403) (Streptococcus lactis): folD, Bifunctional protein FolD (Q9CH85; by sequence model)
- Laribacter hongkongensis (strain HLHK9): folD, Bifunctional protein FolD (C1D5X9; by sequence model)
- Latilactobacillus sakei subsp. sakei (strain 23K) (Lactobacillus sakei subsp. sakei): folD, Bifunctional protein FolD (Q38XU9; by sequence model)
- Lawsonia intracellularis (strain PHE/MN1-00): folD, Bifunctional protein FolD (Q1MPZ8; by sequence model)
- Legionella pneumophila (strain Corby): folD, Bifunctional protein FolD (A5IBF0; by sequence model)
- Legionella pneumophila (strain Lens): folD, Bifunctional protein FolD (Q5WX38; by sequence model)
- Legionella pneumophila (strain Paris): folD, Bifunctional protein FolD (Q5X5Q9; by sequence model)
- Legionella pneumophila subsp. pneumophila (strain Philadelphia 1 / ATCC 33152 / DSM 7513): folD, Bifunctional protein FolD (Q5ZVZ1; by sequence model)
- Leifsonia xyli subsp. xyli (strain CTCB07): folD, Bifunctional protein FolD (Q6ADF1; by sequence model)
- Leptospira biflexa serovar Patoc (strain Patoc 1 / ATCC 23582 / Paris): folD, Bifunctional protein FolD (B0SRN4; by sequence model)
- Leptospira biflexa serovar Patoc (strain Patoc 1 / Ames): folD, Bifunctional protein FolD (B0S8U6; by sequence model)
- Leptospira borgpetersenii serovar Hardjo-bovis (strain JB197): folD, Bifunctional protein FolD (Q04SB2; by sequence model)
- Leptospira borgpetersenii serovar Hardjo-bovis (strain L550): folD, Bifunctional protein FolD (Q050D8; by sequence model)
- Leptospira interrogans serogroup Icterohaemorrhagiae serovar Lai (strain 56601): folD, Bifunctional protein FolD (Q8F523; by sequence model)
- Leptospira interrogans serogroup Icterohaemorrhagiae serovar copenhageni (strain Fiocruz L1-130): folD, Bifunctional protein FolD (Q72QT3; by sequence model)
- Leuconostoc citreum (strain KM20): folD, Bifunctional protein FolD (B1N044; by sequence model)
- Leuconostoc mesenteroides subsp. mesenteroides (strain ATCC 8293 / DSM 20343 / BCRC 11652 / CCM 1803 / JCM 6124 / NCDO 523 / NBRC 100496 / NCIMB 8023 / NCTC 12954 / NRRL B-1118 / 37Y): folD, Bifunctional protein FolD (Q03YZ6; by sequence model)
- Levilactobacillus brevis (strain ATCC 367 / BCRC 12310 / CIP 105137 / JCM 1170 / LMG 11437 / NCIMB 947 / NCTC 947) (Lactobacillus brevis): folD, Bifunctional protein FolD (Q03RR1; by sequence model)
- Ligilactobacillus salivarius (strain UCC118) (Lactobacillus salivarius): folD, Bifunctional protein FolD (Q1WUJ3; by sequence model)
- Limosilactobacillus fermentum (strain NBRC 3956 / LMG 18251) (Lactobacillus fermentum): folD, Bifunctional protein FolD (B2GD67; by sequence model)
- Limosilactobacillus reuteri (strain DSM 20016) (Lactobacillus reuteri): folD, Bifunctional protein FolD (A5VKR7; by sequence model)
- Limosilactobacillus reuteri subsp. reuteri (strain JCM 1112) (Lactobacillus reuteri): folD, Bifunctional protein FolD (B2G850; by sequence model)
- Listeria innocua serovar 6a (strain ATCC BAA-680 / CLIP 11262): folD, Bifunctional protein FolD (Q92BZ4; by sequence model)
- Listeria monocytogenes serotype 4a (strain HCC23): folD, Bifunctional protein FolD (B8DFW8; by sequence model)
- Listeria monocytogenes serotype 4b (strain CLIP80459): folD, Bifunctional protein FolD (C1L2R6; by sequence model)
- Listeria monocytogenes serotype 4b (strain F2365): folD, Bifunctional protein FolD (Q71ZW2; by sequence model)
- Listeria monocytogenes serovar 1/2a (strain ATCC BAA-679 / EGD-e): folD, Bifunctional protein FolD (Q8Y7C5; by sequence model)
- Listeria welshimeri serovar 6b (strain ATCC 35897 / DSM 20650 / CCUG 15529 / CIP 8149 / NCTC 11857 / SLCC 5334 / V8): folD, Bifunctional protein FolD (A0AIG1; by sequence model)
- Lysinibacillus sphaericus (strain C3-41): folD, Bifunctional protein FolD (B1HRX9; by sequence model)
- Macrococcoides caseolyticum (strain JCSC5402) (Macrococcus caseolyticus): folD, Bifunctional protein FolD (B9EAY2; by sequence model)
- Magnetococcus marinus (strain ATCC BAA-1437 / JCM 17883 / MC-1): folD, Bifunctional protein FolD (A0LE04; by sequence model)
- Malacoplasma penetrans (strain HF-2) (Mycoplasma penetrans): folD, Bifunctional protein FolD (Q8EV80; by sequence model)
- Mannheimia succiniciproducens (strain KCTC 0769BP / MBEL55E): folD, Bifunctional protein FolD (Q65RF1; by sequence model)
- Maricaulis maris (strain MCS10) (Caulobacter maris): folD, Bifunctional protein FolD (Q0ATP0; by sequence model)
- Maridesulfovibrio salexigens (strain ATCC 14822 / DSM 2638 / NCIMB 8403 / VKM B-1763) (Desulfovibrio salexigens): folD, Bifunctional protein FolD (C6BSL6; by sequence model)
- Marinobacter nauticus (strain ATCC 700491 / DSM 11845 / VT8) (Marinobacter aquaeolei): folD, Bifunctional protein FolD (A1U1Q5; by sequence model)
- Marinomonas sp. (strain MWYL1): folD, Bifunctional protein FolD (A6W1T1; by sequence model)
- Mesoplasma florum (strain ATCC 33453 / NBRC 100688 / NCTC 11704 / L1) (Acholeplasma florum): folD, Bifunctional protein FolD (Q6F1V0; by sequence model)
- Mesorhizobium japonicum (strain LMG 29417 / CECT 9101 / MAFF 303099) (Mesorhizobium loti (strain MAFF 303099)): folD2, Bifunctional protein FolD 2 (Q987T6; by sequence model); folD1, Bifunctional protein FolD 1 (Q989A7; by sequence model)
- Metamycoplasma arthritidis (strain 158L3-1) (Mycoplasma arthritidis): folD, Bifunctional protein FolD (B3PMJ8; by sequence model)
- Methanococcoides burtonii (strain DSM 6242 / NBRC 107633 / OCM 468 / ACE-M): folD, Bifunctional protein FolD (Q12V26; by sequence model)
- Methanoculleus marisnigri (strain ATCC 35101 / DSM 1498 / JR1): folD, Bifunctional protein FolD (A3CWL0; by sequence model)
- Methanoregula boonei (strain DSM 21154 / JCM 14090 / 6A8): folD, Bifunctional protein FolD (A7IAE1; by sequence model)
- Methanosarcina acetivorans (strain ATCC 35395 / DSM 2834 / JCM 12185 / C2A): folD, Bifunctional protein FolD (Q8TK95; by sequence model)
- Methanosarcina barkeri (strain Fusaro / DSM 804): folD, Bifunctional protein FolD (Q46A53; by sequence model)
- Methanosarcina mazei (strain ATCC BAA-159 / DSM 3647 / Goe1 / Go1 / JCM 11833 / OCM 88) (Methanosarcina frisia): folD, Bifunctional protein FolD (Q8PZQ1; by sequence model)
- Methanosphaerula palustris (strain ATCC BAA-1556 / DSM 19958 / E1-9c): folD, Bifunctional protein FolD (B8GG34; by sequence model)
- Methanospirillum hungatei JF-1 (strain ATCC 27890 / DSM 864 / NBRC 100397 / JF-1): folD, Bifunctional protein FolD (Q2FR55; by sequence model)
- Methanothrix thermoacetophila (strain DSM 6194 / JCM 14653 / NBRC 101360 / PT) (Methanosaeta thermophila): folD, Bifunctional protein FolD (A0B8J7; by sequence model)
- Methylibium petroleiphilum (strain ATCC BAA-1232 / LMG 22953 / PM1): folD, Bifunctional protein FolD (A2SHP8; by sequence model)
- Methylobacillus flagellatus (strain ATCC 51484 / DSM 6875 / VKM B-1610 / KT): folD, Bifunctional protein FolD (Q1GXE6; by sequence model)
- Methylorubrum extorquens (strain CM4 / NCIMB 13688) (Methylobacterium extorquens): folD, Bifunctional protein FolD (Q9X7F6; by sequence model)
- Micrococcus luteus (strain ATCC 4698 / DSM 20030 / JCM 1464 / CCM 169 / CCUG 5858 / IAM 1056 / NBRC 3333 / NCIMB 9278 / NCTC 2665 / VKM Ac-2230) (Micrococcus lysodeikticus): folD, Bifunctional protein FolD (C5C958; by sequence model)
- Microcystis aeruginosa (strain NIES-843 / IAM M-2473): folD, Bifunctional protein FolD (B0JUP8; by sequence model)
- Moorella thermoacetica (strain ATCC 39073 / JCM 9320): folD, Bifunctional protein FolD (Q2RIB4; by sequence model)
- Mycobacterium avium (strain 104): folD, Bifunctional protein FolD (A0QKM1; by sequence model)
- Mycobacterium bovis (strain ATCC BAA-935 / AF2122/97): folD, Bifunctional protein FolD (Q7TWN0; by sequence model)
- Mycobacterium bovis (strain BCG / Pasteur 1173P2): folD, Bifunctional protein FolD (A1KP49; by sequence model)
- Mycobacterium bovis (strain BCG / Tokyo 172 / ATCC 35737 / TMC 1019): folD, Bifunctional protein FolD (C1AHH2; by sequence model)
- Mycobacterium leprae (strain Br4923): folD, Bifunctional protein FolD (B8ZUV4; by sequence model)
- Mycobacterium leprae (strain TN): folD, Bifunctional protein FolD (O32879; by sequence model)
- Mycobacterium marinum (strain ATCC BAA-535 / M): folD, Bifunctional protein FolD (B2HDR8; by sequence model)
- Mycobacterium sp. (strain JLS): folD, Bifunctional protein FolD (A3PVV6; by sequence model)
- Mycobacterium sp. (strain KMS): folD, Bifunctional protein FolD (A1UC75; by sequence model)
- Mycobacterium sp. (strain MCS): folD, Bifunctional protein FolD (Q1BCR8; by sequence model)
- Mycobacterium tuberculosis (strain ATCC 25177 / H37Ra): folD, Bifunctional protein FolD (A5U830; by sequence model)
- Mycobacterium tuberculosis (strain ATCC 25618 / H37Rv): folD, Bifunctional protein FolD (P9WG81; by sequence model)
- Mycobacterium tuberculosis (strain CDC 1551 / Oshkosh): folD, Bifunctional protein FolD (P9WG80; by sequence model)
- Mycobacterium ulcerans (strain Agy99): folD, Bifunctional protein FolD (A0PNP3; by sequence model)
- Mycobacteroides abscessus (strain ATCC 19977 / DSM 44196 / CCUG 20993 / CIP 104536 / JCM 13569 / NCTC 13031 / TMC 1543 / L948) (Mycobacterium abscessus): folD, Bifunctional protein FolD (B1MG21; by sequence model)
- Mycolicibacterium fortuitum (Mycobacterium fortuitum): folD, Bifunctional protein FolD (Q6RX33; by sequence model)
- Mycolicibacterium gilvum (strain PYR-GCK) (Mycobacterium gilvum (strain PYR-GCK)): folD, Bifunctional protein FolD (A4TET2; by sequence model)
- Mycolicibacterium paratuberculosis (strain ATCC BAA-968 / K-10) (Mycobacterium paratuberculosis): folD, Bifunctional protein FolD (Q73UA5; by sequence model)
- Mycolicibacterium smegmatis (strain ATCC 700084 / mc(2)155) (Mycobacterium smegmatis): folD, Bifunctional protein FolD (A0QSY5; by sequence model)
- Mycolicibacterium vanbaalenii (strain DSM 7251 / JCM 13017 / BCRC 16820 / KCTC 9966 / NRRL B-24157 / PYR-1) (Mycobacterium vanbaalenii): folD, Bifunctional protein FolD (A1T5D0; by sequence model)
- Mycoplasma capricolum subsp. capricolum (strain California kid / ATCC 27343 / NCTC 10154): folD, Bifunctional protein FolD (Q2SRE7; by sequence model)
- Mycoplasma mobile (strain ATCC 43663 / 163K / NCTC 11711) (Mesomycoplasma mobile): folD, Bifunctional protein FolD (Q6KID0; by sequence model)
- Mycoplasma mycoides subsp. mycoides SC (strain CCUG 32753 / NCTC 10114 / PG1): folD, Bifunctional protein FolD (Q6MSL3; by sequence model)
- Mycoplasmoides gallisepticum (strain R(low / passage 15 / clone 2)) (Mycoplasma gallisepticum): folD, Bifunctional protein FolD (Q7NAE4; by sequence model)
- Mycoplasmoides genitalium (strain ATCC 33530 / DSM 19775 / NCTC 10195 / G37) (Mycoplasma genitalium): folD, Bifunctional protein FolD (P47259; by sequence model)
- Mycoplasmoides pneumoniae (strain ATCC 29342 / M129 / Subtype 1) (Mycoplasma pneumoniae): folD, Bifunctional protein FolD (P75096; by sequence model)
- Mycoplasmopsis pulmonis (strain UAB CTIP) (Mycoplasma pulmonis): folD, Bifunctional protein FolD (Q98QV3; by sequence model)
- Mycoplasmopsis synoviae (strain 53) (Mycoplasma synoviae): folD, Bifunctional protein FolD (Q4A6B1; by sequence model)
- Myxococcus xanthus (strain DK1622): folD2, Bifunctional protein FolD 2 (Q1D7Y2; by sequence model); folD1, Bifunctional protein FolD 1 (Q1DA76; by sequence model)
- Natranaerobius thermophilus (strain ATCC BAA-1301 / DSM 18059 / JW/NM-WN-LF): folD, Bifunctional protein FolD (B2A532; by sequence model)
- Natronomonas pharaonis (strain ATCC 35678 / DSM 2160 / CIP 103997 / JCM 8858 / NBRC 14720 / NCIMB 2260 / Gabara) (Halobacterium pharaonis): folD, Bifunctional protein FolD (Q3IRX3; by sequence model)
- Nautilia profundicola (strain ATCC BAA-1463 / DSM 18972 / AmH): folD, Bifunctional protein FolD (B9L952; by sequence model)
- Neisseria gonorrhoeae (strain ATCC 700825 / FA 1090): folD, Bifunctional protein FolD (Q5F5D0; by sequence model)
- Neisseria gonorrhoeae (strain NCCP11945): folD, Bifunctional protein FolD (B4RQN5; by sequence model)
- Neisseria meningitidis serogroup A / serotype 4A (strain DSM 15465 / Z2491): folD, Bifunctional protein FolD (Q9JWI9; by sequence model)
- Neisseria meningitidis serogroup B (strain ATCC BAA-335 / MC58): folD, Bifunctional protein FolD (P0C277; by sequence model)
- Neisseria meningitidis serogroup C (strain 053442): folD, Bifunctional protein FolD (A9M068; by sequence model)
- Neisseria meningitidis serogroup C / serotype 2a (strain ATCC 700532 / DSM 15464 / FAM18): folD, Bifunctional protein FolD (A1KWF4; by sequence model)
- Nitratidesulfovibrio vulgaris (strain ATCC 29579 / DSM 644 / CCUG 34227 / NCIMB 8303 / VKM B-1760 / Hildenborough) (Desulfovibrio vulgaris): folD, Bifunctional protein FolD (Q72F91; by sequence model)
- Nitratidesulfovibrio vulgaris (strain DP4) (Desulfovibrio vulgaris): folD, Bifunctional protein FolD (A1VGV4; by sequence model)
- Nitratidesulfovibrio vulgaris (strain DSM 19637 / Miyazaki F) (Desulfovibrio vulgaris): folD, Bifunctional protein FolD (B8DMA9; by sequence model)
- Nitratiruptor sp. (strain SB155-2): folD, Bifunctional protein FolD (A6Q2W6; by sequence model)
- Nitrobacter hamburgensis (strain DSM 10229 / NCIMB 13809 / X14): folD, Bifunctional protein FolD (Q1QQJ9; by sequence model)
- Nitrobacter winogradskyi (strain ATCC 25391 / DSM 10237 / CIP 104748 / NCIMB 11846 / Nb-255): folD, Bifunctional protein FolD (Q3SVE4; by sequence model)
- Nitrosococcus oceani (strain ATCC 19707 / BCRC 17464 / JCM 30415 / NCIMB 11848 / C-107): folD, Bifunctional protein FolD (Q3J8Z0; by sequence model)
- Nitrosomonas europaea (strain ATCC 19718 / CIP 103999 / KCTC 2705 / NBRC 14298): folD, Bifunctional protein FolD (Q82XC3; by sequence model)
- Nitrosomonas eutropha (strain DSM 101675 / C91 / Nm57): folD, Bifunctional protein FolD (Q0AFN2; by sequence model)
- Nitrosopumilus maritimus (strain SCM1): folD, Bifunctional protein FolD (A9A4N5; by sequence model)
- Nitrosospira multiformis (strain ATCC 25196 / NCIMB 11849 / C 71): folD, Bifunctional protein FolD (Q2YC56; by sequence model)
- Nocardia farcinica (strain IFM 10152): folD, Bifunctional protein FolD (Q5YU63; by sequence model)
- Nocardioides sp. (strain ATCC BAA-499 / JS614): folD1, Bifunctional protein FolD 1 (A1SED2; by sequence model); folD2, Bifunctional protein FolD 2 (A1SMP7; by sequence model)
- Nostoc punctiforme (strain ATCC 29133 / PCC 73102): folD, Bifunctional protein FolD (B2J442; by sequence model)
- Nostoc sp. (strain PCC 7120 / SAG 25.82 / UTEX 2576): folD, Bifunctional protein FolD (Q8Z086; by sequence model)
- Novosphingobium aromaticivorans (strain ATCC 700278 / DSM 12444 / CCUG 56034 / CIP 105152 / NBRC 16084 / F199): folD, Bifunctional protein FolD (Q2G338; by sequence model)
- Oceanobacillus iheyensis (strain DSM 14371 / CIP 107618 / JCM 11309 / KCTC 3954 / HTE831): folD, Bifunctional protein FolD (Q8EQ43; by sequence model)
- Oenococcus oeni (strain ATCC BAA-331 / PSU-1): folD, Bifunctional protein FolD (Q04FB7; by sequence model)
- Oleidesulfovibrio alaskensis (strain ATCC BAA-1058 / DSM 17464 / G20) (Desulfovibrio alaskensis): folD, Bifunctional protein FolD (Q316P9; by sequence model)
- Opitutus terrae (strain DSM 11246 / JCM 15787 / PB90-1): folD, Bifunctional protein FolD (B1ZYH0; by sequence model)
- Orientia tsutsugamushi (strain Boryong) (Rickettsia tsutsugamushi): folD, Bifunctional protein FolD (A5CF58; by sequence model)
- Orientia tsutsugamushi (strain Ikeda) (Rickettsia tsutsugamushi): folD, Bifunctional protein FolD (B3CTT4; by sequence model)
- Paenarthrobacter aurescens (strain TC1): folD1, Bifunctional protein FolD 1 (A1R228; by sequence model); folD2, Bifunctional protein FolD 2 (A1R451; by sequence model)
- Parabacteroides distasonis (strain ATCC 8503 / DSM 20701 / CIP 104284 / JCM 5825 / NCTC 11152): folD, Bifunctional protein FolD (A6L8J2; by sequence model)
- Paraburkholderia phytofirmans (strain DSM 17436 / LMG 22146 / PsJN) (Burkholderia phytofirmans): folD, Bifunctional protein FolD (B2T5N8; by sequence model)
- Paraburkholderia xenovorans (strain LB400): folD, Bifunctional protein FolD (Q13WX0; by sequence model)
- Paracidovorax citrulli (strain AAC00-1) (Acidovorax citrulli): folD, Bifunctional protein FolD (A1TPZ6; by sequence model)
- Paracoccus denitrificans (strain Pd 1222): folD1, Bifunctional protein FolD 1 (A1B5A7; by sequence model); folD2, Bifunctional protein FolD 2 (A1BBS1; by sequence model)
- Parafrankia sp. (strain EAN1pec): folD, Bifunctional protein FolD (A8L893; by sequence model)
- Paramagnetospirillum magneticum (strain ATCC 700264 / AMB-1) (Magnetospirillum magneticum): folD, Bifunctional protein FolD (Q2VYZ7; by sequence model)
- Parasynechococcus marenigrum (strain WH8102): folD, Bifunctional protein FolD (Q7TTW4; by sequence model)
- Parvibaculum lavamentivorans (strain DS-1 / DSM 13023 / NCIMB 13966): folD, Bifunctional protein FolD (A7HSV9; by sequence model)
- Pasteurella multocida (strain Pm70): folD, Bifunctional protein FolD (Q9CJR1; by sequence model)
- Pectobacterium atrosepticum (strain SCRI 1043 / ATCC BAA-672) (Erwinia carotovora subsp. atroseptica): folD, Bifunctional protein FolD (Q6D2E6; by sequence model)
- Pectobacterium carotovorum subsp. carotovorum (strain PC1): folD, Bifunctional protein FolD (C6DAX0; by sequence model)
- Pediococcus pentosaceus (strain ATCC 25745 / CCUG 21536 / LMG 10740 / 183-1w): folD, Bifunctional protein FolD (Q03FZ5; by sequence model)
- Pelagibacter ubique (strain HTCC1062): folD, Bifunctional protein FolD (Q4FNW1; by sequence model)
- Pelobacter propionicus (strain DSM 2379 / NBRC 103807 / OttBd1): folD, Bifunctional protein FolD (A1AL91; by sequence model)
- Pelodictyon phaeoclathratiforme (strain DSM 5477 / BU-1): folD, Bifunctional protein FolD (B4SGR4; by sequence model)
- Pelotomaculum thermopropionicum (strain DSM 13744 / JCM 10971 / SI): folD, Bifunctional protein FolD (A5D323; by sequence model)
- Petrotoga mobilis (strain DSM 10674 / SJ95): folD, Bifunctional protein FolD (A9BIV9; by sequence model)
- Phenylobacterium zucineum (strain HLK1): folD, Bifunctional protein FolD (B4RE11; by sequence model)
- Phocaeicola vulgatus (strain ATCC 8482 / DSM 1447 / JCM 5826 / CCUG 4940 / NBRC 14291 / NCTC 11154) (Bacteroides vulgatus): folD, Bifunctional protein FolD (A6L2G2; by sequence model)
- Photobacterium phosphoreum: folD, Bifunctional protein FolD (P51696; by sequence model)
- Photobacterium profundum (strain SS9): folD, Bifunctional protein FolD (Q6LNV7; by sequence model)
- Photorhabdus laumondii subsp. laumondii (strain DSM 15139 / CIP 105565 / TT01) (Photorhabdus luminescens subsp. laumondii): folD, Bifunctional protein FolD (Q7MZH1; by sequence model)
- Picrophilus torridus (strain ATCC 700027 / DSM 9790 / JCM 10055 / NBRC 100828 / KAW 2/3): folD, Bifunctional protein FolD (Q6L046; by sequence model)
- Polaromonas naphthalenivorans (strain CJ2): folD, Bifunctional protein FolD (A1VN60; by sequence model)
- Polaromonas sp. (strain JS666 / ATCC BAA-500): folD, Bifunctional protein FolD (Q12A51; by sequence model)
- Polynucleobacter asymbioticus (strain DSM 18221 / CIP 109841 / QLW-P1DMWA-1) (Polynucleobacter necessarius subsp. asymbioticus): folD, Bifunctional protein FolD (A4SWT5; by sequence model)
- Polynucleobacter necessarius subsp. necessarius (strain STIR1): folD, Bifunctional protein FolD (B1XUA6; by sequence model)
- Pongo abelii (Sumatran orangutan) (Pongo pygmaeus abelii): MTHFD1, C-1-tetrahydrofolate synthase, cytoplasmic (Q5R8P0; by similarity)
- Porphyromonas gingivalis (strain ATCC BAA-308 / W83): folD, Bifunctional protein FolD (Q7MVE9; by sequence model)
- Prochlorococcus marinus (strain AS9601): folD, Bifunctional protein FolD (A2BRP7; by sequence model)
- Prochlorococcus marinus (strain MIT 9211): folD, Bifunctional protein FolD (A9BB39; by sequence model)
